betaxanthin biosynthesis (MetaCyc pathway; reactions matched in BKMS-react)

- histidine decarboxylase (EC 4.1.1.22) [Homo sapiens HDC; Mus musculus Hdc]; tyrosine decarboxylase (EC 4.1.1.25) [Arabidopsis thaliana TYRDC]; aromatic-L-amino-acid decarboxylase (EC 4.1.1.28) [Homo sapiens DDC; Mus musculus Ddc]; phenylalanine decarboxylase (EC 4.1.1.53): L-dopa = dopamine + CO2
   note: natural substrates
   ids: KEGG R02080; MetaCyc RXN66-221; SABIO-RK 2090; BRENDA BR287
- catechol O-methyltransferase (EC 2.1.1.6) [Homo sapiens COMT, TOMT; Mus musculus Comt, Tomt]: 3-hydroxytyramine + S-adenosyl-L-methionine = S-adenosyl-L-homocysteine + 3-methoxytyramine
   note: natural substrates
   ids: KEGG R04301; MetaCyc RXN6666-7; BRENDA BS408010
-  (EC SPONTANEOUS): 3-Methoxytyramine + Betalamic acid <=> 3-Methoxytyramine-betaxanthin + H2O
   note: spontaneous; natural substrates
   ids: KEGG R08831; MetaCyc RXN-8567
Gene names in square brackets are Swiss-Prot proteins with that EC number.